ADCY6: pathway-derived functional interactions
Reactome functional interaction network. Organism: Homo sapiens.

- ADCY6 acts on [catalysis] PRKACA, PRKACB, PRKACG, PRKAR1A, PRKAR1B, PRKAR2A, PRKAR2B.
- ADCY6 acts on and is acted on by [activation, catalysis, same complex, shared input] GNAL.
- ADCY6 inhibits (-) and is acted on by [activation, catalysis, inhibition, same complex, shared input] GNAS.
- ADCY6 is acted on by [activation, same complex, same reaction, shared input] GNAZ.
- ADCY6 is acted on by [activation] EDN1, EDNRA, PRKCE.
- ADCY6 is acted on by [catalysis] GNB3, GNG10, GNG12, GNG2, GNG3, GNG4, GNG5, GNG7, GNG8.
- ADCY6 is functionally linked, without direction, to [activation, inhibition, same complex, same reaction, shared input] GNAI1, GNAI2, GNAI3.
- ADCY6 is functionally linked, without direction, to [activation, inhibition] GNAO1.
- ADCY6 is functionally linked, without direction, to [same complex, same reaction, shared input] GNAT3.
- ADCY6 is functionally linked, without direction, to [same reaction] ADCY1, ADCY2, ADCY3, ADCY4, ADCY5, ADCY7, ADCY8, ADCY9, CALM3.